MNXR206312: reaction in the MetaNetX namespace

Reaction: 1-Dihomo-Linolenoylglycerophosphoethanolamine (20:3, Delta 8, 11, 14) [side 1] + H(+) [side 2] + ADP [side 2] + phosphate [side 2] = 1-Dihomo-Linolenoylglycerophosphoethanolamine (20:3, Delta 8, 11, 14) [side 2] + ATP [side 2] + H2O [side 2]
Mass and charge balanced. Transport between compartments.
Compounds:
- 1-Dihomo-Linolenoylglycerophosphoethanolamine (20:3, Delta 8, 11, 14) (MNXM1560722; vmhM:pedh203_hs), C25H46NO7P, charge 0, SMILES CCCCCC=CCC=CCC=CCCCCCCC(=O)OCC(O)COP(=O)(O)OCCN
- H(+) (MNXM1; mnx:PROTON), H, charge 1, SMILES [H+]
- ADP (MNXM40333; chebi:456216), C10H12N5O10P2, charge -3, SMILES NC1=NC=NC2=C1N=CN2[C@@H]1O[C@H](COP(=O)([O-])OP(=O)([O-])[O-])[C@@H](O)[C@H]1O
- phosphate (MNXM9; chebi:43474), HO4P, charge -2, SMILES [H]OP(=O)([O-])[O-]
- ATP (MNXM3; chebi:30616), C10H12N5O13P3, charge -4, SMILES NC1=NC=NC2=C1N=CN2[C@@H]1O[C@H](COP(=O)([O-])OP(=O)([O-])OP(=O)([O-])[O-])[C@@H](O)[C@H]1O
- H2O (WATER; mnx:WATER), H2O, charge 0, SMILES [H]O[H]

The same reaction in each source database:
- VMH PEDH203_HSABCt: Water [cytosol] + ATP [cytosol] + 1-Dihomo-Linolenoylglycerophosphoethanolamine (20:3, Delta 8, 11, 14) [cytosol] => h [cytosol] + ADP [cytosol] + hydrogenphosphate [cytosol] + 1-Dihomo-Linolenoylglycerophosphoethanolamine (20:3, Delta 8, 11, 14) [extracellular]
